Organism: Homo sapiens

Regulation collected from pathway and interaction resources:
1. DHH (Desert hedgehog protein) acts on [this complex] [CellChatDB; PMID 25701396]
2. IHH (Indian hedgehog protein) acts on [this complex] [CellChatDB; PMID 25701396]
3. SHH (Sonic hedgehog protein) acts on [this complex] [CellChatDB; PMID 25701396]
4. Signalling regulators without a cited paper, each activates [this complex]: BOC, CDON, GAS1, LRP2 [CellChatDB-cofactors]
5. Signalling regulators without a cited paper, each inhibits [this complex]: HHIP [CellChatDB-cofactors]

Intercellular roles and location: adhesion, cell adhesion, cell surface, extracellular, plasma membrane, plasma membrane transmembrane, receptor, transmembrane

Target: PTCH2+SMO
Identifier: complex of Q99835_Q9Y6C5